An enzyme

Reaction
- geranylgeranyl diphosphate + H2O = geranylgeraniol + diphosphate

Reactions in KEGG
- Geranylgeranyl diphosphate + H2O <=> Geranylgeraniol + Diphosphate (R08993)

Substrates
- geranylgeranyl diphosphate; H2O

Products
- geranylgeraniol; diphosphate

Pathways
- Diterpenoid biosynthesis (map00904)
- Biosynthesis of secondary metabolites (map01110)

This enzyme is geranylgeranyl diphosphate diphosphatase.
EC 3.1.7.5
Class: Hydrolases > Acting on ester bonds > Diphosphoric-monoester hydrolases
Systematic name: geranyl-diphosphate diphosphohydrolase
Also called: geranylgeranyl diphosphate phosphatase

Comment
- Involved in the biosynthesis of plaunotol. There are two isoenzymes with different ion requirements. Neither require Mg2+ but in addition PII is inhibited by Zn2+, Mn2+ and Co2+. It is not known which isoenzyme is involved in plaunotol biosynthesis.

History
- EC 3.1.7.5 created 2009

References
- Nualkaew N et al. Membrane-bound geranylgeranyl diphosphate phosphatases: purification and characterization from Croton stellatopilosus leaves. Phytochemistry 67:1613-20 (2006) PMID:16445953
